EC 3.1.1.3: triacylglycerol lipase (BRENDA) (part 10 of 23)
Reaction: triacylglycerol + H2O = diacylglycerol + a carboxylate

Protein in Burkholderia cepacia: studied in [Kim 1997, Jไger 1995, Sharma 2001, Patel 1997, Patel 1994, Singh 2008, Secundo 2008, Utsugi 2009]; lip (P22088) [Poulsen 2005]; A0EJ12, Q4JL88 (A0EJ12: gene lipB; i.e. Pseudomonas cepacia, strain G63, gene lipB, isozyme LipB; Q4JL88: gene lipA; i.e. Pseudomonas cepacia, strain G63, gene lipA, isozyme LipA) [Yang 2007]; A9QXC9 (strain ATCC 25609, formerly called Pseudomonas cepacia) [Dalal 2008]; lip (P22088) (i.e. Pseudomonas cepacia) [Kordel 1991, Schrag 1997]
Reaction and mechanism in Burkholderia cepacia: triacylglycerol + H2O = diacylglycerol + a carboxylate (activity required deprotonation of the catalytic His residue) [Poulsen 2005]; triacylglycerol + H2O = diacylglycerol + a carboxylate the catalytic center is formed by Ser87, Asp264 and His285 [Yang 2007]
Substrates and products in Burkholderia cepacia: 1,2-dilauryl-rac-glycero-3-glutaric acid resorufinester + H2O -> ? [Jไger 1995]; 4-nitrophenyl palmitate + H2O -> 4-nitrophenol + palmitate [Jไger 1995, Singh 2008, Dalal 2008]; substrate specificity of the extracellular enzyme [Jไger 1995]; triolein + H2O -> diolein + oleate [Jไger 1995, Poulsen 2005, Kordel 1991]; 4-nitrophenyl palmitate + H2O -> 4-nitrophenol + palmitate (in n-heptane) [Sharma 2001]; tributyrin + H2O -> dibutyrin + butyrate [Sharma 2001, Dalal 2008]; (R,S)-[4-[4a,6b(E)]]-6-[4,4-bis(4-fluorophenyl)-3-(1-methyl-1H-tetrazol-5-yl)-1,3-butadienyl]-tetrahydro-4-hydroxy-2H-pyran-2-one + isopropenyl acetate -> (R)-(+)-[4-[4a,6b(E)]]-6-[4,4-bis(4-fluorophenyl)-3-(1-methyl-1H-tetrazol-5-yl)-1,3-butadienyl]-tetrahydro-4-hydroxy-2H-pyran-2-one + (S)-(-)-[4-[4a,6b(E)]]-6-[4,4-bis(4-fluorophenyl)-3-(1-methyl-1H-tetrazol-5-yl)-1,3-butadienyl]-tetrahydro-4-acetyloxy-2H-pyran-2-one + prop-1-en-2-ol [Patel 1997]; cis-3-(acetyloxy)-4-phenyl-2-azetidinone + H2O -> (3R,4S)-cis-3-(acetyloxy)-4-phenyl-2-azetidinone + (3S,4R)-cis-3-hydroxy-4-phenyl-2-azetidinone + acetate [Patel 1994]; olive oil + H2O -> (not stated) [Yang 2007]; vinyl butyrate + H2O -> ethenol + butyrate [Secundo 2008]; high linoleic sunflower oil + H2O -> ? [Utsugi 2009]; high oleic sunflower oil + H2O -> ? [Utsugi 2009]; substrate specificity for saturated fatty acids from C6 to C12 and unsaturated long-chain fatty acids. Monoglycerides are hydrolyzed very slowly [Kordel 1991]
Activators (+) in Burkholderia cepacia: olive oil (best inducer for the production of lipase) [Dalal 2008]; methoxypolyethylene glycol (enhancement of catalytic activity (up to 3.7fold in neat organic solvent) in the presence of MePEG) [Secundo 2008]
Inhibitors (-) in Burkholderia cepacia: no inhibition with PMSF [Kordel 1991]; paraoxon (inhibition of the lipase activities toward emulsified triolein and dissolved p-nitrophenyl acetate by a 1000fold molar excess of paraoxon, 1 h, 99% inhibition) [Kordel 1991]
KM in Burkholderia cepacia: 12 mM for 4-nitrophenyl palmitate [Sharma 2001]; 0.11 mM for 4-nitrophenyl palmitate (native enzyme, at pH 7 and 37°C) [Singh 2008]; 0.12 mM for 4-nitrophenyl palmitate (recombinant enzyme, at pH 7 and 37°C) [Singh 2008]; 11 mM for 4-nitrophenyl palmitate (at pH 7 and 37°C) [Dalal 2008]; 16.6 mM for tributyrin (at pH 7 and 37°C) [Dalal 2008]
Specific activity in Burkholderia cepacia: 2960 µmol/min/mg (refolded and purified enzyme, at pH 7 and 37°C) [Singh 2008]; 230 µmol/min/mg (crude extract, at pH 7 and 37°C) [Dalal 2008]; 8830 µmol/min/mg (after 38fold purification, at pH 7 and 37°C) [Dalal 2008]
Localisation in Burkholderia cepacia: extracellular [Jไger 1995, Kordel 1991]
Subunits in Burkholderia cepacia: x * 33000, SDS-PAGE [Jไger 1995]; x * 33000, purified recombinant LipAB, SDS-PAGE [Yang 2007]; x * 35000, SDS-PAGE [Kordel 1991]
Molecular weight in Burkholderia cepacia: 33000 Da (x * 33000, SDS-PAGE) [Jไger 1995]; 33000 x * 33000, purified recombinant LipAB, SDS-PAGE [Yang 2007]; 29000 Da (recombinant enzyme, SDS-PAGE) [Singh 2008]; 28000 Da (SDS-PAGE) [Dalal 2008]; 35000 Da (x * 35000, SDS-PAGE) [Kordel 1991]; 110000 Da (polyacrylamide gel under nondenaturing conditions) [Kordel 1991]
pH optimum in Burkholderia cepacia: 7 [Patel 1994, Utsugi 2009]; 8 (influence of pH on catalytic mechanism, overview) [Poulsen 2005]; 9 [Dalal 2008]; 8 (assay at) [Kordel 1991]
pH range in Burkholderia cepacia: 4-10.5 (pH profile, the enzyme is active under acidic conditions and shows 25.3% of maximal activity at pH 4.0) [Poulsen 2005]
Temperature optimum in Burkholderia cepacia: 37 °C [Patel 1997]; 29 °C [Patel 1994]; 70 [Yang 2007]; 40 °C [Dalal 2008]; 45 °C [Utsugi 2009]; 37 °C (assay at) [Kordel 1991]
pI in Burkholderia cepacia: 4.5-4.6 (isoelectric focusing) [Kordel 1991]
pH stability in Burkholderia cepacia: 8-10 (stable up to 12 h at pH 9 and 10, loses up to 50% activity after 12 h at pH 8) [Dalal 2008]
Thermal stability in Burkholderia cepacia: 50-60 °C (half-life is 54 and 46 min at 50 and 60°C respectively) [Dalal 2008]
Organic solvents in Burkholderia cepacia: n-heptane (enzyme performs the hydrolysis of 4-nitrophenyl palmitate in n-heptane) [Sharma 2001]; Triton X-100 (stable in the presence of the detergent Triton X-100) [Dalal 2008]; Tween (stable in the presence of the detergent Tween 20) [Dalal 2008]; 2-propanol (22°C, stable to) [Kordel 1991]; Ethanol (22°C, crude enzyme is significantly more resistant to higher concentrations of ethanol (above 40%) than to lower concentrations (20%), whereas purified lipase is inactivated by concentrations of above 40%) [Kordel 1991]
Crystal structure in Burkholderia cepacia: to establish the best crystallization conditions, the hanging-drop method was used (room temperature). Crystals suitable for X-ray diffraction grow in sitting drops. The lipase crystallizes with different salts and ethylene glycol polymers in the presence of n-octyl-beta-D-glucopyranoside and one alkyloligooxyethylene compound in the range from C5E2 to C8E4. The crystals diffract to a resolution of about 0.25 nm. They belong to space group C2 with lattice constants of a = 9.27 nm, b = 4.74 nm, c = 8.65 nm, and beta = 122.3°, indicating a cell content of one molecule per asymmetric unit of the crystal [Kordel 1991]; crystallized in conditions from which the open, active conformation of the enzyme is expected. Its three-dimensional structure is determined independently in three different laboratories and is compared with the closed conformations of the closely related lipases from Pseudomonas glumae and Chromobacterium viscosum [Schrag 1997]
Cloning in Burkholderia cepacia: gene lipA, DNA and amino acid sequence determination and anaylsis, co-expression of lipA and lipB in Burkholderia cepacia strain G63 Burkholderia cepacia [Yang 2007]; gene lipB, DNA and amino acid sequence determination and anaylsis, co-expression of lipA and lipB in Burkholderia cepacia strain G63 Burkholderia cepacia [Yang 2007]; expressed in Escherichia coli strain ER2566 as recombinant enzyme with intein tag [Singh 2008]; expressed in Escherichia coli strain ER2566 [Dalal 2008]
Purification in Burkholderia cepacia: recombinant LipAB 46.3fold from recombinant straon G63 [Yang 2007]; chitin column chromatography and chitosan affinity precipitation (0.3 (w/v) chitosan is required for obtaining maximum active enzyme) [Singh 2008]; ammonium sulfate precipitation and Macro-Prep methyl column chromatography [Dalal 2008]; chromatography on Q-Sepharose in the presence of n-octyl-beta-D-glucopyranoside, Ca2+ precipitation of fatty acids, and octyl-Sepharose chromatography [Kordel 1991]
Renaturation in Burkholderia cepacia: the intein tag is cleaved with dithiothreitol and the refolded lipase is obtained in active form (activity recovery of 80%) [Singh 2008]
Application in Burkholderia cepacia: synthesis (synthesis of enantiopure compounds by chemo-, regio-, and stereoselective transformations, catalysation of hydrolysis of water-immiscible triglycerides at water-liquid interface, transesterifications) [Sharma 2001]; synthesis (production of [4-[4a,6b(E)]]-6-[4,4-bis(4-fluorophenyl)-3-(1-methyl-1H-tetrazol-5-yl)-1,3-butadienyl]-tetrahydro-4-hydroxy-2H-pyran-2-one acetate, which is a hydroxymethyl glutaryl coenzyme A (HMG-CoA) reductase inhibitor and a potential anticholesterol drug candidate) [Patel 1997]; synthesis (production of (3R,4S)-cis-azetidinone acetate, which is an intermediate for the synthesis of paclitaxel) [Patel 1994]
Names used in Burkholderia cepacia: lipase [Jไger 1995, Sharma 2001, Poulsen 2005, Singh 2008, Dalal 2008, Secundo 2008]; triglyceride lipase [Poulsen 2005]; LipA [Yang 2007]; LipB [Yang 2007]; lipase PS [Utsugi 2009]
Organic Solvent Stability in Burkholderia cepacia: amyl alcohol 48 h, 92.5% remaining activity, purified recombinant LipAB, incubation in 50% alcohol/water solution at room temperature [Yang 2007]; Ethanol 48 h, stable, purified recombinant LipAB, incubation in 50% alcohol/water solution at room temperature [Yang 2007]; Glycerol 48 h, stable, purified recombinant LipAB, incubation in 50% alcohol/water solution at room temperature [Yang 2007]; isopropanol 48 h, 91.7% remaining activity, purified recombinant LipAB, incubation in 50% alcohol/water solution at room temperature [Yang 2007]; Methanol 48 h, 98.34% remaining activity, purified recombinant LipAB, incubation in 50% alcohol/water solution at room temperature [Yang 2007]; n-propanol 48 h, 93.5% remaining activity, purified recombinant LipAB, incubation in 50% alcohol/water solution at room temperature [Yang 2007]
Temperature Range [°C] in Burkholderia cepacia: 30 85 [Yang 2007]
Temperature Stability [°C] in Burkholderia cepacia: 30 70 purified recombinant enzyme, stable within this range, 96.2% and 86.1% remaining activity after incubated at 70 °C for 2 h and 10 h, respectively [Yang 2007]; 30 70 purified recombinant enzyme, stable within this range, 96.2% and 86.1% remaining activity after incubated at 70°C for 2 h and 10 h, respectively [Yang 2007]
pH Optimum in Burkholderia cepacia: 8 assay at [Yang 2007]

Protein in Aspergillus niger: studied in [Sharma 2001, van Heerden 2002, Namboodiri 2000, Mhetras 2008, Utsugi 2009]; strain MYA 135, formerly strain 419, constitutive and inducible enzymes [Romero 2007]
Substrates and products in Aspergillus niger: methyl beta-D-glucopyranoside + H2O -> methanol + beta-D-glucose (regioselective deacetylation of preacylated substrate) [Sharma 2001]; tributyrin + H2O -> dibutyrin + butyrate [Sharma 2001, van Heerden 2002]; no activity with trielaidin, an olive oil emulsion containing 10% v/v olive oil and 1% m/v gum arabic is used as substrate, the enzyme shows a sn-1 selectivity using diacylglycerols, and R-isomer hydrolytic preference with pseudolipids representing triacylglycerols in which 2 of the ester bonds are replaced with ether and amide linkages [van Heerden 2002]; triacetin + H2O -> diacetin + acetate [van Heerden 2002]; tricaproin + H2O -> dicaproin + caproate [van Heerden 2002]; tricaprylin + H2O -> dicaprylin + caprylate (best substrate) [van Heerden 2002]; trilinolein + H2O -> dilinolein + linoleate (trans C18:1(9)) [van Heerden 2002]; triolein + H2O -> diolein + oleate (cis-C18:1(9)) [van Heerden 2002]; substrate is olive oil, the enzyme is 1,3-specific [Namboodiri 2000]; the enzyme also shows transesterification activity with 4-nitrophenyl palmitate ester substrates, overview [Romero 2007]; olive oil + H2O -> ? [Romero 2007]; 4-nitrophenyl palmitate + H2O -> 4-nitrophenol + palmitate [Mhetras 2008]; triolein + H2O -> 1,2-diolein + oleate [Mhetras 2008]; high linoleic sunflower oil + H2O -> ? [Utsugi 2009]; high oleic sunflower oil + H2O -> ? [Utsugi 2009]
Metals and ions in Aspergillus niger: Mg2+ (enhances enzyme expression) [Sharma 2001]; enzyme activity is not affected by Mg2+, K+, Na+, Ca2+, Mn2+, NH4+, and Zn2+ up to 1.0 M [Namboodiri 2000]
Activators (+) in Aspergillus niger: olive oil strongly induces the mycelium-bound enzyme [Romero 2007]
Inhibitors (-) in Aspergillus niger: 1,10-phenanthroline (inhibition at 10-30 mM) [Namboodiri 2000]; chymotrypsin (proteolytic cleavage only of the heat-denatured enzyme, not of the native enzyme) [Namboodiri 2000]; Cu2+ (strong inhibition, 40% residual activity at 50 mM) [Namboodiri 2000]; endoprotease Glu-C (proteolytic cleavage only of the heat-denatured enzyme, not of the native enzyme) [Namboodiri 2000]; Fe2+ (strong inhibition, 30% residual activity at 50 mM) [Namboodiri 2000]; Fe3+ (strong inhibition, 25% residual activity at 50 mM) [Namboodiri 2000]; no inhibition by EDTA 50 mM [Namboodiri 2000]; papain (proteolytic cleavage only of the heat-denatured enzyme, not of the native enzyme) [Namboodiri 2000]; thrombin (proteolytic cleavage only of the heat-denatured enzyme, not of the native enzyme) [Namboodiri 2000]; Trypsin (proteolytic cleavage only of the heat-denatured enzyme, not of the native enzyme) [Namboodiri 2000]; 1-ethyl-3-(3-dimethylaminopropyl) carbodiimide (complete inhibition at 50 mM) [Mhetras 2008]; 2,4,6-Trinitrobenzenesulfonic acid (55% residual activity at 2 mM) [Mhetras 2008]; diethyldicarbonate (complete inhibition at 2 mM) [Mhetras 2008]; not inhibited by citraconic anhydride (5 mM), N-ethylmaleimide (10 mM), iodoacetate (10 mM), N-acetylimidazole (10 mM), and phenylglyoxal (10 mM) [Mhetras 2008]; N-bromosuccinimide (complete inhibition at 0.001 mM) [Mhetras 2008]; phenylmethylsulfonyl fluoride (18% residual activity at 5 mM) [Mhetras 2008]
KM in Aspergillus niger: reaction kinetics in a monomolecular layer of different diacylglycerides [van Heerden 2002]
Specific activity in Aspergillus niger: 729 µmol/min/mg (purified enzyme, substrate tricaprylin) [van Heerden 2002]; 208.2 µmol/min/mg (purified enzyme) [Namboodiri 2000]; transesterification activity, overview [Romero 2007]
Localisation in Aspergillus niger: extracellular (secreted to the culture medium) [van Heerden 2002]; extracellular [Mhetras 2008]
Source tissue in Aspergillus niger: mycelium (mycelium-bound inducible enzyme) [Romero 2007]
Post-translational modification in Aspergillus niger: glycoprotein (contains 2.8% sugar, which is not essentail for activity) [Namboodiri 2000]
Subunits in Aspergillus niger: x * 40000, SDS-PAGE [van Heerden 2002]; monomer (1 * 32200, MALDI-TOF mass spectrometry) [Mhetras 2008]
Molecular weight in Aspergillus niger: 40000 Da (x * 40000, SDS-PAGE) [van Heerden 2002]; 35500 Da (gel filtration) [Namboodiri 2000]; 32000 Da (SDS-PAGE) [Mhetras 2008]; 32200 Da (1 * 32200, MALDI-TOF mass spectrometry) [Mhetras 2008]
pH optimum in Aspergillus niger: 3-5 [van Heerden 2002]; 5-6 [Namboodiri 2000]; 3-6.5 (constitutive enzyme) [Romero 2007]; 4 (optimum 1, inducible mycelium-bound enzyme) [Romero 2007]; 7 (optimum 2, inducible mycelium-bound enzyme) [Romero 2007]; 2.5 [Mhetras 2008]; 6 [Utsugi 2009]
pH range in Aspergillus niger: 5-7.5 [Namboodiri 2000]; 2-9 (activity range of both enzyme forms) [Romero 2007]
Temperature optimum in Aspergillus niger: 25-35 °C [van Heerden 2002]; 35-55 °C [Namboodiri 2000]; 8-35 °C (inducible mycelium-bound enzyme in presence of olive oil) [Romero 2007]; 35-45 °C (optimum 2, constitutive enzyme) [Romero 2007]; 48 °C (optimum 1, constitutive enzyme) [Romero 2007]; 50 °C [Mhetras 2008]; 45 °C [Utsugi 2009]
Temperature range in Aspergillus niger: 20-75 °C [Namboodiri 2000]; 4-55 °C (the enzyme shows high activity of both enzyme forms within the range of 4°C to 8°C) [Romero 2007]
pI in Aspergillus niger: 4.4 (isoelectric focusing) [Namboodiri 2000]; 8.5 (isoelectric focusing) [Mhetras 2008]
Thermal stability in Aspergillus niger: 50 °C (60 min stable) [Namboodiri 2000]; 60 °C (50% remaining activity after 60 min) [Namboodiri 2000]; 4-55 °C (1 h, the temperature stability of the mycelium-bound enzyme form is increased by induction with 2% olive oil, the enzyme is completely stable at 25-40°C, but loses 42-86% of its activity at 55°C and 4°C, respectively, overview) [Romero 2007]; 40-70 °C (the activity decreases sharply above the optimum temperature with almost 95% loss of its original activity at 70°C, the lipase is stable at 40°C for 3 h, incubation at 50°C for 1 h results in 52% loss of lipase activity) [Mhetras 2008]
Stability in Aspergillus niger: Ca2+ stabilizes the enzyme [van Heerden 2002]
Organic solvents in Aspergillus niger: 1,1,1-trichloroethane (enzyme catalyzes the regioselective hydrolysis of preacetylated monosaccharide derivatives in) [Sharma 2001]; Ethanol (1 h, pH 7.0, 37°C, the mycelium-bound and constitutive enzymes are very stable in presence of ethanol) [Romero 2007]; Methanol (1 h, pH 7.0, 37°C, the mycelium-bound and constitutive enzymes are very stable in presence of methanol) [Romero 2007]
Purification in Aspergillus niger: from culture supernatant, to homogeneity [van Heerden 2002]; 50fold, to homogeneity [Namboodiri 2000]; ammonium sulfate precipitation, phenyl Sepharose column chromatography, and Sephacryl-100 gel filtration [Mhetras 2008]
Application in Aspergillus niger: synthesis (synthesis of enantiopure compounds by chemo-, regio-, and stereoselective transformations, catalysation of hydrolysis of water-immiscible triglycerides at water-liquid interface, transesterifications) [Sharma 2001]
Names used in Aspergillus niger: lipase [Sharma 2001, van Heerden 2002, Namboodiri 2000]; mycelium-bound lipase [Romero 2007]; acidic lipase [Mhetras 2008]; lipase AS [Utsugi 2009]

Protein in Acinetobacter sp.: LipA [Snellman 2002]; studied in [Saisubramanian 2008, Kasana 2008]; strain no. 6 [Joseph 2008]
Substrates and products in Acinetobacter sp.: 4-nitrophenyl acetate + H2O -> 4-nitrophenol + acetate (low activity) [Snellman 2002]; 4-nitrophenyl butyrate + H2O -> 4-nitrophenol + butyrate [Snellman 2002]; 4-nitrophenyl decanoate + H2O -> 4-nitrophenol + decanoate [Snellman 2002]; 4-nitrophenyl hexanoate + H2O -> 4-nitrophenol + hexanoate (best substrate) [Snellman 2002]; 4-nitrophenyl laurate + H2O -> 4-nitrophenol + laurate [Snellman 2002, Saisubramanian 2008]; 4-nitrophenyl myristate + H2O -> 4-nitrophenol + myristate [Snellman 2002]; 4-nitrophenyl octanoate + H2O -> 4-nitrophenol + octanoate (best substrate) [Snellman 2002]; 4-nitrophenyl palmitate + H2O -> 4-nitrophenol + palmitate [Snellman 2002]; 4-nitrophenyl stearate + H2O -> 4-nitrophenol + stearate [Snellman 2002]; substrate specificity, enzyme prefers substrates of medium- and long-chain fatty acids [Snellman 2002]; tributyrin + H2O -> dibutyrin + butyrate [Snellman 2002, Kasana 2008]; olive oil + H2O -> ? [Saisubramanian 2008, Kasana 2008]; broad specificity towards the acyl group (C8-C16) of ethyl esters [Joseph 2008]; 4-nitrophenyl acetate + H2O -> 4-nitrophenol + acetate (highest activity with 4-nitrophenyl acetate) [Kasana 2008]; mustard oil + H2O -> ? [Kasana 2008]; soybean oil + H2O -> ? [Kasana 2008]; Tween 80 + H2O -> ? [Kasana 2008]
Metals and ions in Acinetobacter sp.: Cu2+ (activates) [Kasana 2008]; Mg2+ (activates) [Kasana 2008]; Mo2+ (activates) [Kasana 2008]; Zn2+ (activates) [Kasana 2008]
Activators (+) in Acinetobacter sp.: Ca2+ [Snellman 2002]; Co2+ [Snellman 2002]; Fe3+ [Snellman 2002]; Mg2+ (slight activation) [Snellman 2002]; Mn2+ (slight activation) [Snellman 2002]; Rb+ [Snellman 2002]; 2-mercaptoethanol [Kasana 2008]; dithiothreitol [Kasana 2008]; phenylmethanesulfonyl fluoride [Kasana 2008]
Inhibitors (-) in Acinetobacter sp.: Cu2+ (strong inhibition) [Snellman 2002]; EDTA (strong, about 90% inhibition at 1 mM) [Snellman 2002]; Hg2+ (strong inhibition) [Snellman 2002]; no inhibition by 2-mercaptoethanol, dithiothreitol, and Zn2+ [Snellman 2002]; PMSF (slight inhibition) [Snellman 2002]; Pyridine (rapid deactivation) [Snellman 2002]; Ca2+ [Kasana 2008]; EDTA [Kasana 2008]
Specific activity in Acinetobacter sp.: 412 µmol/min/mg (purified enzyme) [Snellman 2002]; 5.9 µmol/min/mg (crude extract, in 0.1 M Tris buffer, pH 8.5) [Saisubramanian 2008]; 88.8 µmol/min/mg (after 14.92fold purification, in 0.1 M Tris buffer, pH 8.5) [Saisubramanian 2008]
Localisation in Acinetobacter sp.: extracellular (LipA, secreted to the medium) [Snellman 2002]
Subunits in Acinetobacter sp.: x * 33000, SDS-PAGE [Snellman 2002]
Molecular weight in Acinetobacter sp.: 33000 Da (x * 33000, SDS-PAGE) [Snellman 2002]; 32000 Da (SDS-PAGE) [Saisubramanian 2008]
pH optimum in Acinetobacter sp.: 9 [Snellman 2002]; 8.5 [Saisubramanian 2008]; 8 [Kasana 2008]
pH range in Acinetobacter sp.: 8-10 (high activity) [Snellman 2002]
Temperature optimum in Acinetobacter sp.: 55 °C [Snellman 2002]; 37 °C [Saisubramanian 2008]; 20 °C [Joseph 2008]; 40 °C [Kasana 2008]
Temperature range in Acinetobacter sp.: 30-70 °C (33% of maximal activity at 30°C, about 50% of maximal activity at 70°C) [Snellman 2002]
pI in Acinetobacter sp.: 5.9 (isoelectric focusing) [Snellman 2002]
pH stability in Acinetobacter sp.: 3-9 [Saisubramanian 2008]; 6-10 [Kasana 2008]
Thermal stability in Acinetobacter sp.: 70 °C (active up to) [Snellman 2002]; 10-50 °C (the lipase is active at low temperatures and retains 86.8% activity at 10°C, when the enzyme is incubated with 0.1 M Tris buffer, pH 8.5 for 1 h, it is stable up to 50°C) [Saisubramanian 2008]; 40-60 °C (retains 72% of activity at 40°C and about 30% of activity at 60°C) [Kasana 2008]
Stability in Acinetobacter sp.: Ca2+ stabilizes the enzyme, no loss of activity after 30 h at 30°C in presence of Ca2+, 70% loss after 30 h at 30°C of activity in absence of Ca2+ [Snellman 2002]
Organic solvents in Acinetobacter sp.: acetonitrile (loss of about 25% activity at 30% v/v after 1 h at 30°C) [Snellman 2002]; dimethylformamide (loss of about 10% activity at 30% v/v after 1 h at 30°C) [Snellman 2002]; the enzyme is only very slightly affected by isopropanol and acetone [Snellman 2002]; Pyridine (rapid complete deactivation) [Snellman 2002]; tetrahydrofuran (loss of about 90% activity at 30% v/v after 1 h at 30°C) [Snellman 2002]; hydrogen peroxide (the enzyme shows stability in the presence of 30% (w/v) hydrogen peroxide) [Saisubramanian 2008]; slight decrease in activity in the presence of commercial detergents [Saisubramanian 2008]
Purification in Acinetobacter sp.: from culture medium, 10.7fold [Snellman 2002]; purified by by polyethylene glycol-salt aqueous two phase system and octyl Sepharose column chromatography [Saisubramanian 2008]; ammonium sulfate precipitation [Kasana 2008]
Application in Acinetobacter sp.: biofuel production (conversion of degummed soybean oil to biodiesel fuel, synthesis of lipase-catalyzed biodiesel) [Joseph 2008]; detergent (detergents and cold water washing, production of alpha-butylglucoside lactate by transesterification for cosmetics) [Joseph 2008]; environmental protection (degradation of lipid wastes, bioremediation and bioaugumentation, removal of solid and water pollution by hydrocarbons, oils and lipids) [Joseph 2008]; food industry (protein polymerization and gelling in fish, improvement in food texture, flavor modification, production of fatty acids and interestrification of fats) [Joseph 2008]; synthesis (synthesis of arylaliphatic glycolipids, ethyl esterification of docosahexaenoic acid to ethyl docosahexaenoate, synthesis of citronellol laurate from citronellol and lauric acid, optically active ester synthesis, ester synthesis, desymmetrization and production of peracids, organic synthesis of chiral intermediates, synthesis of butyl caprylate in n-heptane, synthesis of butyl lactate by transesterification, synthesis of amide) [Joseph 2008]
Names used in Acinetobacter sp.: LipA [Snellman 2002]; lipase [Snellman 2002, Saisubramanian 2008]; triacylglycerol hydrolase [Saisubramanian 2008]; triacylglycerol acyl hydrolase [Joseph 2008]; alkaline lipase [Kasana 2008]

Protein in Rattus norvegicus: studied in [Savary 1972, Jensen 1981, Waite 1991, Groener 1981, Palmer 1990, Ghosh 1990, Van Bennekum 2000, Dolinsky 2004]; chimeric lipase from lipoprotein lipase and hepatic lipase [Davis 1992]; chimeric lipase constructed of the N-terminal 329 residues of hepatic lipase and the C-terminal 136 residues of human lipoprotein lipase [Wong 1991]; neutral lipase and acid lipase [Stam 1986]
Reaction and mechanism in Rattus norvegicus: triacylglycerol + H2O = diacylglycerol + a carboxylate (activation mechanism) [Dolinsky 2004]
Natural substrates and products in Rattus norvegicus: retinyl palmitate + H2O -> retinol + palmitate [Van Bennekum 2000]; triolein + H2O -> diolein + oleic acid [Van Bennekum 2000]; the enzyme is involved in basal lipolysis of storage triacylglycerides, and hormonally as well as developmentally regulated, physiological functions, role in apoB-containing lipoprotein assembly in the endoplasmic reticulum, overview [Dolinsky 2004]
Substrates and products in Rattus norvegicus: ethyl laurate + H2O -> ethanol + lauric acid [Savary 1972]; ethyl myristate + H2O -> ethanol + myristic acid [Savary 1972]; hexadecyl butyrate + H2O -> hexadecanol + butyric acid [Savary 1972]; hexadecyl formate + H2O -> hexadecanol + formic acid [Savary 1972]; hexadecyl propionate + H2O -> hexadecanol + propionic acid [Savary 1972]; methyl myristate + H2O -> methanol + myristic acid [Savary 1972]; tetradecyl acetate + H2O -> tetradecanol + acetic acid [Savary 1972]; tetradecyl butyrate + H2O -> tetradecanol + butyric acid [Savary 1972]; 1,2-dioleoylglycerol + H2O -> oleic acid + ? [Waite 1991]; monooleoylglycerol + H2O -> ? [Waite 1991]; phosphatidic acid + H2O -> ? [Waite 1991]; phosphatidylcholine + H2O -> ? [Waite 1991]; phosphatidylethanolamine + H2O -> ? [Waite 1991]; phosphatidylserine + H2O -> ? [Waite 1991]; trioleoylglycerol + H2O -> oleic acid + ? [Waite 1991, Wong 1991, Stam 1986, Groener 1981]
Metals and ions in Rattus norvegicus: Ca2+ (optimal concentration: 10 mM CaCl2) [Jensen 1981]; NaCl (optimal concentration: 1 M) [Jensen 1981]
Activators (+) in Rattus norvegicus: apolipoprotein C-11 (activates) [Stam 1986]; serum (stimulates) [Palmer 1990]; cholate (activates carboxyl esterase activity) [Van Bennekum 2000]; taurocholate (activates carboxyl esterase activity) [Van Bennekum 2000]; phosphorylation at Ser506 activates the enzyme by 100-140% [Dolinsky 2004]
Inhibitors (-) in Rattus norvegicus: Diethyl p-nitrophenyl phosphate [Stam 1986]; MgATP2- [Stam 1986]; NaF [Stam 1986]; Triton X-100 [Stam 1986]; NaCl [Palmer 1990]; Alkaline phosphatase [Ghosh 1990]; deoxycholate (no carboxyl esterase activity in presence of 2-hydroxy bile salts, such as deoxycholate and taurodeoxycholate) [Van Bennekum 2000]; taurodeoxycholate (no carboxyl esterase activity in presence of 2-hydroxy bile salts, such as deoxycholate and taurodeoxycholate) [Van Bennekum 2000]
KM in Rattus norvegicus: 0.82 mM for triolein [Jensen 1981]; Km values for hepatic lipase and for a chimeric protein - HL-LPL - containing the NH2-terminal domain of hepatic lipase and the COOH-terminal domain of lipoprotein lipase, or the reverse chimera [Davis 1992]; 0.91 mM for trioleoylglycerol (enzyme from microsomes) [Groener 1981]; 1.02 mM for trioleoylglycerol (enzyme from plasma membrane) [Groener 1981]; 1.55 mM for trioleoylglycerol (enzyme from cytosol) [Groener 1981]
Localisation in Rattus norvegicus: lysosome (acid lipase) [Stam 1986]; microsome (neutral lipase) [Stam 1986]; cytosol [Groener 1981]; microsome [Groener 1981, Dolinsky 2004]; plasma membrane [Groener 1981]; endoplasmic reticulum [Dolinsky 2004]; lipid droplet [Dolinsky 2004]
Source tissue in Rattus norvegicus: pancreatic juice [Savary 1972]; liver [Jensen 1981, Waite 1991, Davis 1992, Wong 1991, Groener 1981, Ghosh 1990, Dolinsky 2004]; heart [Stam 1986, Dolinsky 2004]; skeletal muscle (primary cell, H9 and L6) [Palmer 1990]; pancreas [Van Bennekum 2000]; adipocyte (hormone-sensitive lipase, lipolysis of storage triacylglycerides) [Dolinsky 2004]; kidney [Dolinsky 2004]; tissue-specific functions, expression is developmentally regulated, detailed overview [Dolinsky 2004]; small intestine [Dolinsky 2004]; testis [Dolinsky 2004]
Post-translational modification in Rattus norvegicus: side-chain modification (glycoprotein with perhaps more than two carbohydrate chains) [Waite 1991]; side-chain modification (the enzyme is more active in phosphorylated form) [Ghosh 1990]; phosphoprotein (a phosphorylation site is Ser506, phosphorylation activates the enzyme) [Dolinsky 2004]
Variants in Rattus norvegicus: chimeric lipase from lipoprotein lipase and hepatic lipase [Davis 1992]; chimeric lipase constructed of the N-terminal 329 residues of hepatic lipase and the C-terminal 136 residues of human lipoprotein lipase is a functional lipase and posseses characteristics from both parental enzymes [Wong 1991]
Subunits in Rattus norvegicus: x * 61700, SDS-PAGE [Jensen 1981]; x * 53222, calculation from nucleotide sequence [Waite 1991]
Molecular weight in Rattus norvegicus: 61700 Da (x * 61700, SDS-PAGE) [Jensen 1981]; 180000 Da (gel filtration) [Jensen 1981]; 53222 Da (x * 53222, calculation from nucleotide sequence) [Waite 1991]
pH optimum in Rattus norvegicus: 8.6-9 [Jensen 1981]; 8 [Groener 1981, Palmer 1990]; 7 (assay at) [Van Bennekum 2000]
Temperature optimum in Rattus norvegicus: 23 °C (assay at) [Van Bennekum 2000]
Stability in Rattus norvegicus: Triton N-101 stabilizes [Jensen 1981]
Storage in Rattus norvegicus: -70°C, stable for up to 2 months [Jensen 1981]
Purification in Rattus norvegicus: partial from pancreas [Van Bennekum 2000]
Names used in Rattus norvegicus: pancreatic triglyceride lipase [Van Bennekum 2000]; PTL [Van Bennekum 2000]; hormone-sensitive lipase [Dolinsky 2004]; HSL [Dolinsky 2004]; TGH [Dolinsky 2004]; triacylglycerol hydrolase [Dolinsky 2004]

References:
[Savary 1972] Savary, P. Action of rat pancreatic juice and of purified pig pancreatic lipase upon the esters of short-chain aliphatic monoacids and long-chain primary monoalcohols (1972), Biochim. Biophys. Acta, 270, 463-471.
[Jensen 1981] Jensen, G.L.; Bensadoun, A. Purification, stabilization, and characterization of rat hepatic triglyceride lipase (1981), Anal. Biochem., 113, 246-252.
[Waite 1991] Waite, M.; Thuren, T.Y.; Wilcox, R.W.; Sisson, P.J.; Kucera, G.L. Purification and substrate specificity of rat hepatic lipase (1991), Methods Enzymol., 197, 331-339.
[Davis 1992] Davis, R.C.; Wong, H.; Nikazy, J.; Wang, K.; Han, Q.; Schotz, M.C. Chimeras of hepatic lipase and lipoprotein lipase. Domain localization of enzyme-specific properties (1992), J. Biol. Chem., 267, 21499-21504.
[Wong 1991] Wong, H.; Davis, R.C.; Nikazy, J.; Seebart, K.E.; Schotz, M.C. Domain exchange: characterization of a chimeric lipase of hepatic lipase and lipoprotein lipase (1991), Proc. Natl. Acad. Sci. USA, 88, 11290-11294.
[Stam 1986] Stam, H.; Broekhoven-Schokker, S.; Hulsmann, W.C. Characterization of mono-, di- and triacylglycerol lipase activities in the isolated rat heart (1986), Biochim. Biophys. Acta, 875, 76-86.
[Groener 1981] Groener, J.E.M.; Knauer, T.E. Evidence for the existence of only one triacylglycerol lipase of rat liver active at alkaline pH (1981), Biochim. Biophys. Acta, 665, 306-316.
[Kim 1997] Kim, K.K.; Song, H.K.; Shin, D.H.; Hwang, K.Y.; Suh, S.W. The crystal structure of a triacylglycerol lipase from Pseudomonas cepacia reveals a highly open conformation in the absence of a bound inhibitor (1997), Structure, 5, 173-185.
[Palmer 1990] Palmer, W.K.; Oscai, L.B. Dibutyryl cAMP-induced increases in triacylglycerol lipase activity in developing L8 myotube cultures (1990), Can. J. Physiol. Pharmacol., 68, 689-693.
[Ghosh 1990] Ghosh, S.; Kounnas, M.Z.; Grogan, W.M. Separation and differential activation of rat liver cytosolic cholesteryl ester hydrolase, triglyceride lipase and retinyl palmitate hydrolase by cholestyramine and protein kinases (1990), Lipids, 25, 221-225.
[Jไger 1995] Jไger, K.E.; Steinbuechel, A.; Jendrossek, D. Substrate specificities of bacterial polyhydroxyalkanoate depolymerases and lipases: bacterial lipases hydolyze poly(omega-hydroxyalkanoates) (1995), Appl. Environ. Microbiol., 61, 3113-3118.
[Van Bennekum 2000] Van Bennekum, A.M.; Fisher, E.A.; Blaner, W.S.; Harrison, E.H. Hydrolysis of retinyl esters by pancreatic triglyceride lipase (2000), Biochemistry, 39, 4900-4906.
[Sharma 2001] Sharma, R.; Chisti, Y.; Banerjee, U.C. Production, purification, characterization, and applications of lipases (2001), Biotechnol. Adv., 19, 627-662.
[van Heerden 2002] van Heerden, E.; Litthauer, D.; Verger, R. Biochemical characterization and kinetic properties of a purified lipase from Aspergillus niger in bulk phase and monomolecular films (2002), Enzyme Microb. Technol., 30, 902-909.
[Snellman 2002] Snellman, E.A.; Sullivan, E.R.; Colwell, R.R. Purification and properties of the extracellular lipase, LipA, of Acinetobacter sp. RAG-1 (2002), Eur. J. Biochem., 269, 5771-5779.
[Namboodiri 2000] Namboodiri, V.M.H.; Chattopadhyaya, R. Purification and biochemical characterization of a novel thermostable lipase from Aspergillus niger (2000), Lipids, 35, 495-502.
[Patel 1997] Patel, R.N. Stereoselective biotransformations in synthesis of some pharmaceutical intermediates (1997), Adv. Appl. Microbiol., 43, 91-140.
[Patel 1994] Patel, R.N.; Banerjee, A.; Ko, R.Y.; Howell, J.M.; Li, W.S.; Comezoglu, F.T. Enzymic preparation of (3R-cis)-3-acetyloxy-4-phenyl-2-azetidinone: a taxol side-chain synthon (1994), Biotechnol. Appl. Biochem., 20, 23-33.
[Poulsen 2005] Poulsen, K.R.; Snabe, T.; Petersen, E.I.; Fojan, P.; Neves-Petersen, M.T.; Wimmer, R.; Petersen, S.B. Quantization of pH: evidence for acidic activity of triglyceride lipases (2005), Biochemistry, 44, 11574-11580.
[Dolinsky 2004] Dolinsky, V.W.; Gilham, D.; Alam, M.; Vance, D.E.; Lehner, R. Triacylglycerol hydrolase: role in intracellular lipid metabolism (2004), Cell. Mol. Life Sci., 61, 1633-1651.
[Romero 2007] Romero, C.M.; Baigori, M.D.; Pera, L.M. Catalytic properties of mycelium-bound lipases from Aspergillus niger MYA 135 (2007), Appl. Microbiol. Biotechnol., 76, 861-866.
[Yang 2007] Yang, J.; Guo, D.; Yan, Y. Cloning, expression and characterization of a novel thermal stable and short-chain alcohol tolerant lipase from Burkholderia cepacia strain G63 (2007), J. Mol. Catal. B, 45, 91-96.
[Saisubramanian 2008] Saisubramanian, N.; Sivasubramanian, S.; Nandakumar, N.; Indirakumar, B.; Chaudhary, N.A.; Puvanakrishnan, R. Two step purification of Acinetobacter sp. lipase and its evaluation as a detergent additive at low temperatures (2008), Appl. Biochem. Biotechnol., 150, 139-156.
[Singh 2008] Singh, P.K.; Gupta, M.N. Simultaneous refolding and purification of a recombinant lipase with an intein tag by affinity precipitation with chitosan (2008), Biochim. Biophys. Acta, 1784, 1825-1829.
[Mhetras 2008] Mhetras, N.C.; Bastawde, K.B.; Gokhale, D.V. Purification and characterization of acidic lipase from Aspergillus niger NCIM 1207 (2008), Bioresour. Technol., 100, 1486-1490.
[Joseph 2008] Joseph, B.; Ramteke, P.W.; Thomas, G. Cold active microbial lipases: some hot issues and recent developments (2008), Biotechnol. Adv., 26, 457-470.
[Dalal 2008] Dalal, S.; Singh, P.K.; Raghava, S.; Rawat, S.; Gupta, M.N. Purification and properties of the alkaline lipase from Burkholderia cepacia A.T.C.C. 25609 (2008), Biotechnol. Appl. Biochem., 51, 23-31.
[Secundo 2008] Secundo, F.; Barletta, G.; Mazzola, G. Role of methoxypolyethylene glycol on the hydration, activity, conformation and dynamic properties of a lipase in a dry film (2008), Biotechnol. Bioeng., 101, 255-262.
[Kasana 2008] Kasana, R.C.; Kaur, B.; Yadav, S.K. Isolation and identification of a psychrotrophic Acinetobacter sp. CR9 and characterization of its alkaline lipase (2008), J. Basic Microbiol., 48, 207-212.
[Utsugi 2009] Utsugi, A.; Kanda, A.; Hara, S. Lipase specificity in the transacylation of triacylglycerin (2009), J. Oleo Sci., 58, 123-132.
[Kordel 1991] Kordel, M.; Hofmann, B.; Schomburg, D.; Schmid, R.D. Extracellular lipase of Pseudomonas sp. strain ATCC 21808: purification, characterization, crystallization, and preliminary X-ray diffraction data (1991), J. Bacteriol., 173, 4836-4841.
[Schrag 1997] Schrag, J.D.; Li, Y.; Cygler, M.; Lang, D.; Burgdorf, T.; Hecht, H.J.; Schmid, R.; Schomburg, D.; Rydel, T.J.; Oliver, J.D.; Strickland, L.C.; Dunaway, C.M.; Larson, S.B.; Day, J.; McPherson, A. The open conformation of a Pseudomonas lipase (1997), Structure, 15, 187-202.